Relations of Homo sapiens SLC7A11 in Recon X, through Pathway Commons
The pairs below are inferred automatically from reactions and complexes. Any citations are for those, not for the pair itself.

SLC7A11 catalyses a step that follows the step catalysed by ASNS [PMID 2564390, 2886907, 7358676, 11417227, 14770310, 15151999]; BCAT1 [PMID 6933702, 7358676, 9165094, 11417227, 14770310, 15151999 and 1 more]; CAD [PMID 19472, 4684686, 7358676, 8619816, 11417227, 14770310 and 1 more]; CTPS2 [PMID 7358676, 10899599, 11417227, 14770310, 15151999, 16179339 and 1 more]; FTCD [PMID 7358676, 7901203, 10773664, 11417227, 12815595, 14770310 and 1 more]; GFPT1 [PMID 1460020, 7358676, 10198162, 11417227, 11842094, 14770310 and 2 more]; GFPT2 [PMID 1460020, 7358676, 10198162, 11417227, 11842094, 14770310 and 2 more]; GMPS [PMID 7358676, 7706277, 8089153, 11417227, 14770310, 15151999 and 1 more]; GOT1 [PMID 2225456, 2241899, 3346220, 6930651, 7113743, 7358676 and 7 more]; GPT [PMID 1931970, 7358676, 11863375, 14770310]; GPT2 [PMID 7358676, 11863375, 14770310]; HACD1 [PMID 8602861, 8661012, 10395894, 10721716, 14770310, 15489334]; HACD2 [PMID 8602861, 8661012, 10395894, 10721716, 14770310, 15489334]; HIBCH [PMID 1968061, 14770310]; KYAT1 [PMID 7358676, 8908429, 10559215, 10756023, 13357462, 14770310 and 2 more]; NADSYN1 [PMID 7358676, 11417227, 12547821, 14770310, 15151999]; NME1 [PMID 1968061, 3511062, 14770310]; NME1-NME2 [PMID 1968061, 3511062, 14770310]; NME2 [PMID 1968061, 3511062, 14770310]; NME3 [PMID 1968061, 3511062, 14770310]; NME4 [PMID 1968061, 3511062, 14770310]; NME5 [PMID 1968061, 3511062, 14770310]; NME6 [PMID 1968061, 3511062, 14770310]; NME7 [PMID 1968061, 3511062, 14770310]; OPLAH [PMID 7358676, 9516961, 9751079, 11417227, 14770310, 15151999 and 1 more].
SLC7A11 catalyses a step that follows the step catalysed by PKLR [PMID 1968061, 3511062, 14770310]; PKM [PMID 1968061, 3511062, 14770310]; PPAT [PMID 762062, 4348202, 4726295, 7358676, 8106516, 8380692 and 5 more]; SLC1A1 [PMID 7358676, 7914198, 11242046, 11417227, 14530974, 14770310 and 3 more]; SLC1A2 [PMID 7358676, 7521911, 11242046, 11417227, 14530974, 14730707 and 4 more]; SLC1A4 [PMID 11824937, 14502423, 14770310]; SLC1A6 [PMID 7358676, 11242046, 11417227, 14530974, 14770310, 15151999 and 2 more]; SLC1A7 [PMID 11242046, 11417227, 14530974, 14770310, 15151999, 16116111 and 1 more]; SLC25A12 [PMID 14598172, 14770310]; SLC25A13 [PMID 14598172, 14770310]; SLC25A18 [PMID 14598172, 14770310]; SLC25A20 [PMID 10823827, 14770310]; SLC25A22 [PMID 14598172, 14770310].
SLC7A11 catalyses a step that precedes the step catalysed by ATG9B [PMID 14770310, 18042542]; CFAP410 [PMID 1968061, 14770310]; MARK1 [PMID 1968061, 14770310]; NOS3 [PMID 14770310, 18042542]; PFKL [PMID 1968061, 14770310]; PFKM [PMID 1968061, 14770310]; PFKP [PMID 1968061, 14770310]; SLC1A1 [PMID 7358676, 7914198, 11242046, 11417227, 14530974, 14770310 and 3 more]; SLC1A2 [PMID 7358676, 7521911, 11242046, 11417227, 14530974, 14730707 and 4 more]; SLC1A4 [PMID 11824937, 14502423, 14770310]; SLC1A6 [PMID 7358676, 11242046, 11417227, 14530974, 14770310, 15151999 and 2 more]; SLC1A7 [PMID 11242046, 11417227, 14530974, 14770310, 15151999, 16116111 and 1 more]; SLC25A20 [PMID 10823827, 14770310].
SLC7A11 controls transport of the chemical L-cystine [PMID 14770310]; L-glutamate(1-) [PMID 7358676, 11417227, 14770310, 15151999].
SLC7A11 is in a complex with SLC3A2 [PMID 11417227, 14681455, 34880232, 36830670].